One subsystem of Taffi2014 - Extension of metabolic reconstruction of Pseudomonas putida KT2440 with aerobic pathway of PCBs degradation (BioModels MODEL1407250000), a genome-scale metabolic model of Pseudomonas putida: 34 reactions and 23 genes.

1. carbamoyl-phosphate synthase (glutamine-hydrolysing), EC 6.3.5.5
   2 ATP + L-Glutamine + H2O + Bicarbonate -> 2 ADP + Carbamoyl phosphate + L-Glutamate + 2 H+ + Phosphate  (cytoplasm)
   Genes: PP_4724 and PP_4723
   Evidence: PMID 17293505

2. aspartate carbamoyltransferase, EC 2.1.3.2
   L-Aspartate + Carbamoyl phosphate -> N-Carbamoyl-L-aspartate + H+ + Phosphate  (cytoplasm)
   Genes: PP_4998
   Evidence: PMID 7896697

3. dihydroorotase, EC 3.5.2.3
   (S)-Dihydroorotate + H2O <-> N-Carbamoyl-L-aspartate + H+  (cytoplasm)
   Genes: PP_1086
   Evidence: PMID 12534463

4. Cytosine deaminase, EC 3.5.4.1
   Cytosine + H2O + H+ -> Ammonium + Uracil  (cytoplasm)
   Genes: PP_3189
   Evidence: PMID 12534463

5. pyrimidine-nucleoside phosphorylase (uracil), EC 2.4.2.2
   Phosphate + Uridine <-> alpha-D-Ribose 1-phosphate + Uracil  (cytoplasm)

6. uracil phosphoribosyltransferase, EC 2.4.2.9
   5-Phospho-alpha-D-ribose 1-diphosphate + Uracil -> Diphosphate + UMP  (cytoplasm)
   Genes: PP_0746
   Evidence: PMID 12534463

7. 5'-nucleotidase (UMP), EC 3.1.3.5
   H2O + UMP -> Phosphate + Uridine  (cytoplasm)
   Genes: PP_1620
   Evidence: PMID 12534463

8. UMP kinase, EC 2.7.4.14
   ATP + UMP <-> ADP + UDP  (cytoplasm)
   Genes: (PP_1771) or (PP_1593)
   Evidence: PMID 12534463

9. cytidylate kinase (CMP), EC 2.7.4.14
   ATP + CMP <-> ADP + CDP  (cytoplasm)
   Genes: PP_1771
   Evidence: PMID 12534463

10. nucleoside-diphosphate kinase (ATP:CDP), EC 2.7.4.6
   ATP + CDP <-> ADP + CTP  (cytoplasm)
   Genes: (PP_0849) or (PP_0849)
   Evidence: PMID 8016083

11. dCTP deaminase, EC 3.5.4.13
   CTP + H2O + H+ -> Ammonium + UTP  (cytoplasm)
   Genes: PP_1100
   Evidence: PMID 12534463

12. CTP synthase (glutamine), EC 6.3.4.2
   ATP + L-Glutamine + H2O + UTP -> ADP + CTP + L-Glutamate + 2 H+ + Phosphate  (cytoplasm)
   Genes: PP_1610
   Evidence: PMID 12534463

13. nucleoside-diphosphate kinase (ATP:UDP), EC 2.7.4.6
   ATP + UDP <-> ADP + UTP  (cytoplasm)
   Genes: (PP_0849) or (PP_0849)
   Evidence: PMID 8016083

14. ribonucleoside-diphosphate reductase (CDP), EC 1.17.4.1
   CDP + Reduced thioredoxin -> dCDP + H2O + Oxidized thioredoxin  (cytoplasm)
   Genes: PP_1179 and PP_1177
   Evidence: PMID 12534463

15. cytidylate kinase (dCMP), EC 2.7.4.14
   ATP + dCMP <-> ADP + dCDP  (cytoplasm)
   Genes: PP_1771
   Evidence: PMID 12534463

16. nucleoside-diphosphate kinase (ATP:dCDP), EC 2.7.4.6
   ATP + dCDP <-> ADP + dCTP  (cytoplasm)
   Genes: PP_0849
   Evidence: PMID 8016083

17. dCTP deaminase, EC 3.5.4.13
   dCTP + H2O + H+ -> dUTP + Ammonium  (cytoplasm)
   Genes: PP_1100
   Evidence: PMID 12534463

18. dUTP diphosphatase, EC 3.6.1.23
   dUTP + H2O -> dUMP + H+ + Diphosphate  (cytoplasm)
   Genes: PP_5286
   Evidence: PMID 12534463

19. thymidylate synthase, EC 2.1.1.45
   dUMP + 5,10-Methylenetetrahydrofolate -> 7,8-Dihydrofolate + dTMP  (cytoplasm)
   Genes: PP_5141
   Evidence: PMID 12534463

20. dTMP kinase, EC 2.7.4.9
   ATP + dTMP <-> ADP + dTDP  (cytoplasm)
   Genes: PP_3363
   Evidence: PMID 12534463

21. nucleoside-diphosphate kinase (ATP:dTDP), EC 2.7.4.6
   ATP + dTDP <-> ADP + dTTP  (cytoplasm)
   Genes: PP_0849
   Evidence: PMID 8016083

22. 5'-nucleotidase (dTMP), EC 3.1.3.5
   dTMP + H2O -> Phosphate + Thymidine  (cytoplasm)
   Genes: PP_1620
   Evidence: PMID 12534463

23. nucleoside-diphosphate kinase (ATP:dUDP), EC 2.7.4.6
   ATP + dUDP <-> ADP + dUTP  (cytoplasm)
   Genes: PP_0849
   Evidence: PMID 8016083

24. thioredoxin reductase (NADPH), EC 1.8.1.9
   H+ + NADPH + Oxidized thioredoxin -> NADP+ + Reduced thioredoxin  (cytoplasm)
   Genes: (PP_5069) or (PP_0786)
   Evidence: PMID 12534463

25. ribonucleoside-diphosphate reductase (UDP), EC 1.17.4.1
   Reduced thioredoxin + UDP -> dUDP + H2O + Oxidized thioredoxin  (cytoplasm)
   Genes: PP_1179 and PP_1177
   Evidence: PMID 12534463

26. dihydoorotic acid dehydrogenase, EC 1.3.3.1
   (S)-Dihydroorotate + O2 <-> Hydrogen peroxide + Orotate  (cytoplasm)
   Genes: PP_2095
   Evidence: PMID 12534463

27. orotate phosphoribosyltransferase, EC 2.4.2.10
   Orotidine 5'-phosphate + Diphosphate <-> Orotate + 5-Phospho-alpha-D-ribose 1-diphosphate  (cytoplasm)
   Genes: PP_5291
   Evidence: PMID 12534463

28. 5'-nucleotidase (UMP), EC 3.1.3.5
   H2O + UMP -> Phosphate + Uridine  (periplasm)
   Genes: PP_1414
   Evidence: PMID 12534463

29. 5'-nucleotidase (dCMP), EC 3.1.3.5
   dCMP + H2O -> Deoxycytidine + Phosphate  (cytoplasm)
   Genes: PP_1620
   Evidence: PMID 12534463

30. 5'-nucleotidase (dCMP), EC 3.1.3.5
   dCMP + H2O -> Deoxycytidine + Phosphate  (periplasm)
   Genes: PP_1414
   Evidence: PMID 12534463

31. 5'-nucleotidase (CMP), EC 3.1.3.5
   CMP + H2O -> Cytidine + Phosphate  (cytoplasm)
   Genes: PP_1620
   Evidence: PMID 12534463

32. 5'-nucleotidase (CMP), EC 3.1.3.5
   CMP + H2O -> Cytidine + Phosphate  (periplasm)
   Genes: PP_1414
   Evidence: PMID 12534463

33. 5'-nucleotidase (dTMP), EC 3.1.3.5
   dTMP + H2O -> Phosphate + Thymidine  (periplasm)
   Genes: PP_1414
   Evidence: PMID 12534463

34. orotidine-5'-phosphate decarboxylase, EC 4.1.1.23
   H+ + Orotidine 5'-phosphate -> CO2 + UMP  (cytoplasm)
   Genes: PP_1815
   Evidence: PMID 7765522, 12534463

Genes: PP_4998, PP_4724, PP_4723, PP_3189, PP_1610, PP_1771, PP_1100, PP_2095, PP_1086, PP_3363, PP_5286, PP_0849, PP_1620, PP_1414, PP_1815, PP_5291, PP_1179, PP_1177, PP_5141, PP_5069, PP_0786, PP_1593, PP_0746

Subsystem: Pyrimidine Metabolism